Regulon: Zur regulon
Species: Aeromonas hydrophila subsp. hydrophila ATCC 7966
Database: RegPrecise 3
Biological process: Zinc homeostasis
Effector: Zinc ion, (Zn2+)
Regulator family: FUR
Regulator locus tag: AHA_3674
Regulog: Zur - Psychromonadaceae/Aeromonadales
Regulator type: Transcription factor
Regulation mode: repressor
Size: 5 genes in 3 operons
Method: comparative genomics reconstruction; positions are relative to the first gene's start codon

Regulated operons:
Operon rpmE-rpmJ
  Site: TATTTGTTATGTTATAACAACTA at -41 (score 5.9)
  rpmE (AHA_1911): LSU ribosomal protein L31p
  rpmJ (AHA_1910): 50S ribosomal protein L36
Operon znuC-znuB
  Site: TGTGTGTGATAATATAACAAACC at -74 (score 6.7)
  znuC (AHA_3729): Zinc ABC transporter, ATP-binding protein ZnuC
  znuB (AHA_3730): Zinc ABC transporter, inner membrane permease protein ZnuB
Operon znuA
  Site: TGAGAGTTATAATATAACAATAA at -70 (score 6.3)
  znuA (AHA_3728): Zinc ABC transporter, periplasmic-binding protein ZnuA
